1-acyl-2-(9Z-octadecenoyl)-sn-glycero-3-phospho-L-serine (cpd40567) in ModelSEED biochemistry

formula C25H44NO10PR, charge -1; SMILES *C(=O)OC[C@H](COP(=O)([O-])OC[C@H]([NH3+])C(=O)[O-])OC(=O)CCCCCCC/C=C\CCCCCCCC

Synonyms: 1-acyl-2-(9Z)-octadecenoyl-sn-glycero-3-phosphoserine(1-); 1-acyl-2-(9Z)-octadecenoyl-sn-phosphatidylserine(1-)

ChEBI 75242

Formed in:
- Oleoyl-CoA + a 1-acyl-sn-glycero-3-phospho-L-serine <=> CoA + 1-acyl-2-(9Z-octadecenoyl)-sn-glycero-3-phospho-L-serine (rxn50714)
Consumed in:
- H2O + 1-acyl-2-(9Z-octadecenoyl)-sn-glycero-3-phospho-L-serine <=> Carboxylic acid + 2-(9Z-octadecenoyl)-sn-glycero-3-phospho-L-serine (rxn51344)